Text mining of the figure suggests these Homo sapiens genes: MIB2, TRIM26, TRIM46, GPX4, KEAP1, CUL3, RBX1, MDM2, ACSL3, TRIM21, SKP2, FBXO10, KLHDC3, ACSL4, LPCAT3, RNF217, NEDD4L, LTF, RNF139, HERC2, NCOA4, VDAC2, TF, VDAC3, NEDD4

Caption: The relationship between ferroptosis regulators and E3s. The system xc--GSH-GPX4 pathway is important for protecting cells from ferroptosis and E3s participate in regulating this pathway. E3s can regulate lipid metabolism pathways including polyunsaturated fatty acid-containing phospholipids (PUFA-PL) and monounsaturated fatty acid-containing phospholipids (MUFA-PL). E3s also regulate key factors associated with the uptake, export, storage and utilization of iron during ferroptosis. Besides, E3s are involved in the modulation of other ferroptosis regulators including NRF2, Hippo pathway effectors (YAP and TAZ), VDAC, and LSH.
Paper: Targeting Ferroptosis by Ubiquitin System Enzymes: A Potential Therapeutic Strategy in Cancer. Yu Meng, et al. Int J Biol Sci. 2022;18(14):5475-5488. PMC9461661, F3
Pathway figure: Targeting Ferroptosis by Ubiquitin System Enzymes: A Potential Therapeutic Strategy in Cancer
